n Und-P-Gal + Polyglycerolphosphate lipoteichoic acid <=> n di-trans,poly-cis-Undecaprenyl phosphate + G13192
KEGG reaction R12815

[Equation]
n Und-P-Gal + Polyglycerolphosphate lipoteichoic acid <=> n di-trans,poly-cis-Undecaprenyl phosphate + G13192

[Compounds]
di-trans,poly-cis-Undecaprenyl phosphate (C17556, C55H91O4P)

[Pathways]
Teichoic acid biosynthesis (map00552)

[Orthologs]
lipoteichoic acid galactosyltransferase (gtlB, K25620)
